Ortholog: translation factor GUF1, mitochondrial
KEGG ortholog K21594
Symbol: GUF1
EC: 3.6.5.-

Diseases:
Early infantile epileptic encephalopathy (H00606)

Functional classification:
KEGG Orthology (KO) > Brite Hierarchies > Protein families: genetic information processing > Mitochondrial biogenesis
Mitochondrial biogenesis > Mitochondrial DNA transcription, translation, and replication factors > Mitochondrial transcription and translation factors > Mitochondrial translation factors

Genes in model organisms:
Homo sapiens (human): GUF1
Mus musculus (house mouse): Guf1
Drosophila melanogaster (fruit fly): waw
Caenorhabditis elegans (nematode): ZK1236.1
Saccharomyces cerevisiae (budding yeast): GUF1
Arabidopsis thaliana (thale cress): AT5G08650, AT5G39900
Rattus norvegicus (rat): Guf1
Danio rerio (zebrafish): guf1
Schizosaccharomyces pombe (fission yeast): guf1
Oryza sativa japonica (Japanese rice): EF-4, 9269689

References:
Alfaiz AA et al. West syndrome caused by homozygous variant in the evolutionary conserved gene encoding the mitochondrial elongation factor GUF1. Eur J Hum Genet 24:1001-8 (2016) doi:10.1038/ejhg.2015.227
